BORA: pathway-derived functional interactions
Reactome functional interaction network. Organism: Homo sapiens.

BORA acts on [catalysis, same complex, shared input] RPS27A, UBA52, UBB, UBC.
BORA acts on and is acted on by [activation, same complex, shared input] PLK1.
BORA is acted on by [catalysis, same complex, shared input] CDK1.
BORA is acted on by [catalysis] CCNA2, CCNB1, CCNB2.
BORA is functionally linked, without direction, to [same complex, shared input] ACTR1A, AKAP9, ALMS1, AURKA, BTRC, CCP110, CDK5RAP2, CEP131, CEP135, CEP152, CEP164, CEP192, CEP250, CEP290, CEP41, CEP43, CEP57, CEP63, CEP70, CEP72, CEP76, CEP78, CETN2, CKAP5, CLASP1, CNTRL, CPAP, CSNK1D, CSNK1E, CUL1, DCTN1, DCTN2, DCTN3, DYNC1H1, DYNC1I2, DYNLL1, FBXW11, HAUS1, HAUS2, HAUS3, HAUS4, HAUS5, HAUS6, HAUS7, HAUS8, HSP90AA1, MAPRE1, NDE1, NEDD1, NEK2, NINL, ODF2, OFD1, PAFAH1B1, PCM1, PCNT, PLK4, PPP2R1A, PRKACA, PRKAR2B, SDCCAG8, SFI1, SKP1, SSNA1, TUBA1A, TUBA4A, TUBB, TUBB4A, TUBB4B, TUBG1, YWHAE, YWHAG.